Organism: Homo sapiens
Source: miRTarBase
Content: experimentally tested microRNA to target interactions; genes are those of the organism named

Repressed targets with strong evidence (93):
- ABCA1 (ATP binding cassette subfamily A member 1): Immunoblot, Luciferase reporter assay, qRT-PCR; PMID 22673513
- ACVR1 (activin A receptor type 1): Luciferase reporter assay, qRT-PCR (site ugcaaauuauuuauuacuugug); PMID 23227223
- ADAM17 (ADAM metallopeptidase domain 17): Immunofluorescence, Luciferase reporter assay, Microarray, qRT-PCR, Western blot; PMID 24375761
- AMACR (alpha-methylacyl-CoA racemase): Luciferase reporter assay, qRT-PCR, Western blot (site aacacacugaGGAGAUACUUGAa); PMID 24517338
- ARL4C (ARF like GTPase 4C): Immunoblot, Luciferase reporter assay, qRT-PCR; PMID 22673513
- ATM (ATM serine/threonine kinase): Luciferase reporter assay, qRT-PCR, Western blot; PMID 24211747
- BAG4 (BAG cochaperone 4): Luciferase reporter assay, Microarray; PMID 23190898
- CCN2 (cellular communication network factor 2): Western blot, Other; PMID 17637574
- CCND1 (cyclin D1): ELISA, Immunoprecipitaion (IP), Luciferase reporter assay, Western blotting; PMID 33857357
- CCND2 (cyclin D2): Luciferase reporter assay, Western blot (site CAGCGUACUUGAAUUUU, CAGCGAAGUAGUAUUUU); Luciferase reporter assay, Western blot, Other, PAR-CLIP; PMID 19524505, 17563749
- CCNE1 (cyclin E1): Luciferase reporter assay, Western blot (site ugcuauggaaggugcuacuugac); PMID 22210897
- CCNE2 (cyclin E2): Luciferase reporter assay, Western blot (site AUAAACUUGAAUUUC, AUAAAAGUAGUAUUUC); qRT-PCR, Western blot; PMID 19524505, 28120942
- CD38 (CD38 molecule): Luciferase reporter assay, Western blotting, Immunoprecipitaion (IP), qRT-PCR, ELISA (site UGAUUUCAGACUGAAUACUUGAAAG); PMID 31907356
- CDC6 (cell division cycle 6): Luciferase reporter assay (site AAAUAUGACCUUUUUUACUUGAA); Western blot, Other, Luciferase reporter assay; PMID 27158389, 20080666
- CDK6 (cyclin dependent kinase 6): Luciferase reporter assay, Western blot (site uacccguuguacccuuacuugaa, uacuguauuucuucauacuugaa); PMID 22210897
- CDK8 (cyclin dependent kinase 8): Western blot, Other; PMID 20478051
- CHD1 (chromodomain helicase DNA binding protein 1): Luciferase reporter assay, Western blot (site UAAUUGCCUUACAUGACUUGAA, UAAUUGCCUUACAUGUGAACUA); PMID 24735615
- CHEK1 (checkpoint kinase 1): Luciferase reporter assay, Western blot; PMID 24336073
- CHORDC1 (cysteine and histidine rich domain containing 1): HITS-CLIP, luciferasereporterassay, microarray; PMID 32494663
- CKS2 (CDC28 protein kinase regulatory subunit 2): Flow, Western blot; Flow, Western blot, PAR-CLIP, qrt-pcr (site GUAGUAUUCAGUGAAUACUUGAG); PMID 23861775, 32426838
- CPEB2 (cytoplasmic polyadenylation element binding protein 2): Luciferase reporter assay, Northern blot, qRT-PCR; Luciferase reporter assay, Northern blot, qRT-PCR, Other; PMID 20660482, 18713946
- CPEB3 (cytoplasmic polyadenylation element binding protein 3): Luciferase reporter assay, Northern blot, qRT-PCR; PMID 20660482
- CPEB4 (cytoplasmic polyadenylation element binding protein 4): Luciferase reporter assay, Northern blot, qRT-PCR; Luciferase reporter assay, Northern blot, qRT-PCR, Other; PMID 20660482, 20857419
- CREB1 (cAMP responsive element binding protein 1): Immunohistochemistry (IHC), Luciferase reporter assay, Microarray, qRT-PCR, Western blotting (site UAAACCAGGAUGCUUUACUUACUUGAAGUGAC); PMID 32300145
- DNMT3B (DNA methyltransferase 3 beta): Luciferase reporter assay, Microarray, qRT-PCR, Western blot (site uccuaaaacuuuaaaacuugaag, uccuaaaacuuuaaaacaacaag); PMID 24343426
- DUSP4 (dual specificity phosphatase 4): Luciferase reporter assay, qRT-PCR, Western blot (site 5'AAGCCAUUUUCAUUGUACUUGAU3'); PMID 25877859
- DUSP5 (dual specificity phosphatase 5): Luciferase reporter assay, qRT-PCR, Western blot; PMID 25877859
- E2F2 (E2F transcription factor 2): Luciferase reporter assay, qRT-PCR, Western blot (site 5'CGUCUUGCCAGUGACACUUGAAG3', 5'CGUCUUGCCAGUGACCACGAAAG3'); PMID 26458859
- ESR1 (estrogen receptor 1): Luciferase reporter assay (site UAGAGACUUGAAUUAAU, UAGAGAGUAGCAUUAAU); PMID 21610700
- EZH2 (enhancer of zeste 2 polycomb repressive complex 2 subunit): Luciferase reporter assay, Western blot (site CUUUGAAUAAAGAAUACUUGAA, CUUUGAAUAAAGAAUGCGUGAA); Luciferase reporter assay, qRT-PCR, Western blot (site CTTTGAATAAAGAATACTTGAA, CTTTGAATAAAGAACTGCAGCT); Immunohistochemistry, qRT-PCR, Western blot (site CTTTGAATAAAGAATACTTGAA); Immunohistochemistry, Luciferase reporter assay, qRT-PCR, Western blot (site AACUUUGAAUAAAGAAUACUUGAACU); Immunoblot, Immunohistochemistry, Luciferase reporter assay, Microarray, qRT-PCR (site ACUUUGAAUAAAGAAUACUUGAA); Luciferase reporter assay, Microarray, qRT-PCR, Western blot; Reporter assay; Immunohistochemistry, qRT-PCR, Western blot; Luciferase reporter assay, qRT-PCR, Western blot (site GAATACTTGAA, GAAATGAACTT); qRT-PCR, Western blot (site ACUUUGAAUAAAGAAUACUUGAA); Luciferase reporter assay, qRT-PCR, Western blot (site CTTTGAATAAAGAATACTTGAA, CTTTGAATAAAGAAACAAATCT); Luciferase reporter assay, qRT-PCR, Western blot, ChIP (site AAGUUCAU); Luciferase reporter assay (site acuuugaauaaagaauacuugaa, acuuugaauaaagaaccggaaga); Luciferase reporter assay, Western blot, qRT-PCR, Immunohistochemistry, Immunoblot, Microarray, Other, Reporter assay; PMID 18713946, 20478051, 21199804, 20952513, 21368858, 21829663, 18281287, 23599767, 28214878, 25611389, 26733151, 26781064 and 3 more
- FANCE (FA complementation group E): Luciferase reporter assay, Western blotting, qRT-PCR (site GUGUUUUUGUUUCUGACUUGAA); PMID 34804856
- FGF9 (fibroblast growth factor 9): Immunohistochemistry, In situ hybridization, Luciferase reporter assay, qRT-PCR, Western blot (site CAACCUUGUGUUAUUUACUUGAU, CAACCUUGUGUUAUUCGAAGCAU); PMID 24015269
- FUT8 (fucosyltransferase 8): Flow, Immunofluorescence, Immunohistochemistry, Luciferase reporter assay, qRT-PCR, Western blot; PMID 27533464
- GDAP1 (ganglioside induced differentiation associated protein 1): Immunofluorescence, In situ hybridization, Luciferase reporter assay, Northern blot, qRT-PCR, Western blot (site CAUAUAUUUCAUGGAUACUUGAG); PMID 20827281
- GSK3B (glycogen synthase kinase 3 beta): Luciferase reporter assay, Microarray, qRT-PCR, Western blot (site UGAACAGUCCCGAGCAGCCAGCUGCACAGGAAAAACCACCAGUUACUUGAGU); Immunoblot, Immunofluorescence, Immunoprecipitaion, Luciferase reporter assay, qRT-PCR (site AGCCAGCUGCACAGGAAAAACCACCAGUUACUUGAG, AGCCAGCUGCACAGGAAAAACCACCAGUUGACUGAG); Luciferase reporter assay (site UUCAAGUAAUCCAGGAUAGGCU); Luciferase reporter assay (site ggaaaaaccaccaguuacuugag, ggaaaaaccaccaguugaccuag); Luciferase reporter assay, Western blot (site UACUUGAA, UAGUACAA); Immunofluorescence, Immunoprecipitaion, Luciferase reporter assay, qRT-PCR, Western blot (site CAUUAUUACUACUUGAA); Luciferase reporter assay; Luciferase reporter assay, Microarray, qRT-PCR, Western blot, Other, Immunoblot, Immunofluorescence, Immunoprecipitaion, PAR-CLIP; PMID 20525681, 22484120, 26854694, 26893786, 28237093, 26469406, 26313916, 18713946, 32290095
- HGF (hepatocyte growth factor): Luciferase reporter assay, QRTPCR, Western blot; ELISA, Immunohistochemistry, Luciferase reporter assay, qRT-PCR, Western blot (site CAUAUCUCCUGAAGAUACUUGAA); ELISA, Luciferase reporter assay, qRT-PCR (site CAAUCCUAGAACAACUACUUGAG); PMID 24259426, 28393839, 28386375
- HMGA1 (high mobility group AT-hook 1): Luciferase reporter assay; Luciferase reporter assay, Western blot (site uuuccuauuugcaguuacuugaa, uuuccuauuugcaguatgaacta); Luciferase reporter assay, qRT-PCR, Western blot; Flow, Immunohistochemistry, Luciferase reporter assay, qRT-PCR, Western blot; Western blot; Luciferase reporter assay, qRT-PCR, Western blot (site UUCCUAU-UUGCAGUUACUUGAA); Luciferase reporter assay, qRT-PCR, Western blot (site UACUUGA); PMID 17563749, 22245693, 22139073, 23796420, 27025651, 25755724, 28000891
- HMGA2 (high mobility group AT-hook 2): Luciferase reporter assay; Luciferase reporter assay, qRT-PCR, Western blot; Luciferase reporter assay, qRT-PCR, Western blot (site UUCAAGUAAUCCAGGAUAGGCU); Luciferase reporter assay, qRT-PCR, Western blot (site ACUUGA); Luciferase reporter assay, qRT-PCR, Western blot, Other; PMID 17563749, 22139073, 24853416, 24682444, 26492332, 19487573
- HOXA5 (homeobox A5): Luciferase reporter assay, qRT-PCR; PMID 26219418
- HSDL2 (hydroxysteroid dehydrogenase like 2): Luciferase reporter assay, Western blotting, qRT-PCR, Immunohistochemistry (IHC), Flow cytometry (site AUUUGUCUCUAAAAGACUUGAAA); PMID 35948893
- IFNB1 (interferon beta 1): ELISA, Luciferase reporter assay, qRT-PCR (site AGCCUGUGCCUCUGGGACUGGAC); ELISA, Luciferase reporter assay, qRT-PCR, Other; PMID 20130213, 17637574
- IGF1 (insulin like growth factor 1): Luciferase reporter assay, qRT-PCR, Western blot; PMID 27468358
- IL6 (interleukin 6): Luciferase reporter assay (site AUUUUUAAGAAGUACCACUUGAA); Luciferase reporter assay, qrt-pcr; PMID 23389848, 34203452
- ITGA5 (integrin subunit alpha 5): Western blot, Luciferase reporter assay (site CCAGCCCAGAGACAUACUUGAAG); PMID 25537511
- JAG1 (jagged canonical Notch ligand 1): Luciferase reporter assay, qRT-PCR, Western blot (site ACUUGA, UACUUGA); PMID 27270422
- LARP1 (La ribonucleoprotein 1, translational regulator): Immunohistochemistry, Luciferase reporter assay, qRT-PCR, Western blot; PMID 26063484
- LIN28B (lin-28 RNA binding posttranscriptional regulator B): Immunohistochemistry, Luciferase reporter assay, qRT-PCR, Western blot; Luciferase reporter assay, qRT-PCR, Western blot (site AUUACUUGA); PMID 24056962, 26787543
- LOXL2 (lysyl oxidase like 2): Luciferase reporter assay (site GGUCAUUUUCAGCAAACUUGAAU, ACAGACACUUACACAUACUUGAA); PMID 26983694
- MALT1 (MALT1 paracaspase): Western blot; PMID 27025651
- MAP3K2 (mitogen-activated protein kinase kinase kinase 2): GFP reporter assay, Luciferase reporter assay, Western blot (site guUUUGUUUUGUUUUACUUGAg); GFP reporter assay, Luciferase reporter assay, Western blot, Other; PMID 20080666, 18713946
- MCL1 (MCL1 apoptosis regulator, BCL2 family member): Western blot (site UAGCCUAGUUUAUCACCAAUAAUACUUGACGGAAGGCU); PMID 23750239
- MTDH (metadherin): Immunohistochemistry, Luciferase reporter assay, qRT-PCR, Western blot (site UUUGAUAGUCUUACAUUACUUGAAUU); qRT-PCR, Immunohistochemistry, In situ hybridization, Western blot; PMID 20952513, 25434799
- MYC (MYC proto-oncogene, bHLH transcription factor): Western blot, Other; PMID 21199804
- NAMPT (nicotinamide phosphoribosyltransferase): ELISA, Luciferase reporter assay, qRT-PCR, Western blot; PMID 28276108
- NEAT1 (nuclear paraspeckle assembly transcript 1): Luciferase reporter assay, qRT-PCR (site UGCCUAAUGGUUACUUGAU); PMID 34804856
- NEK6 (NIMA related kinase 6): Luciferase reporter assay, Western blotting, qRT-PCR (site AGCACCACUUUGCCUUACUUGAG); PMID 37426517
- NORAD (non-coding RNA activated by DNA damage): ELISA, Immunoprecipitaion (IP), Luciferase reporter assay, Western blotting (site acaaauuaacuccUUACUUGAa); PMID 33857357
- NOS2 (nitric oxide synthase 2): qRT-PCR, Western blot; Luciferase reporter assay (site UACUUGA); PMID 23338972, 26854724
- NRAS (NRAS proto-oncogene, GTPase): Luciferase reporter assay, qRT-PCR, Western blot (site 5'AAUUUUUUUGUCAUGACUUGAAA3', 5'AAUUUUUUUGUCAUGGAGCACCA3'); PMID 26458859
- NRP1 (neuropilin 1): Immunohistochemistry, Luciferase reporter assay, qRT-PCR, Western blot (site caaccuuguguuauuuacuugau, caaccuuguguuauucgaagcau); PMID 26406949
- PFDN4 (prefoldin subunit 4): Luciferase reporter assay, Microarray; PMID 32494663
- PHB1 (prohibitin 1): Luciferase reporter assay, qRT-PCR, Western blot (site CCCAGTGGAATTCCAACTTGAA, CCCAGTGGAATTCCATCATCAT); PMID 23870455
- PIK3C2A (phosphatidylinositol-4-phosphate 3-kinase catalytic subunit type 2 alpha): Luciferase reporter assay (site cggggugggggaaagacuugaa, cggggugggggaaagcaaauuc); PMID 24194905
- PIK3CG (phosphatidylinositol-4,5-bisphosphate 3-kinase catalytic subunit gamma): Immunohistochemistry, qRT-PCR, Western blot; PMID 26021873
- PLAG1 (PLAG1 zinc finger): Luciferase reporter assay, Microarray, Reporter assay;Other; Luciferase reporter assay, Microarray, Other, Reporter assay;Other; PMID 16461460, 20660482
- PLCB1 (phospholipase C beta 1): Luciferase reporter assay, Western blotting, qRT-PCR (site CCAUUUGCUUGCAUUACUUUGAA//AAUAAUAUUAAUAUUACUUGAA); PMID 36054706
- PLOD2 (procollagen-lysine,2-oxoglutarate 5-dioxygenase 2): Luciferase reporter assay; PMID 26983694, 27310702
- PRDX3 (peroxiredoxin 3): Luciferase reporter assay; PMID 24828865
- PRKCD (protein kinase C delta): Luciferase reporter assay, Western blot; Luciferase reporter assay, Western blot, HITS-CLIP, qrt-pcr (site AAUCCUGUGUUUCAUUACUUGAAUG); PMID 23525216, 31907356
- PTEN (phosphatase and tensin homolog): Western blot, Luciferase reporter assay (site CACCAUGAAAAUAAACUUGAA, UGUUAGGGAAUUUUACUUGAA); Luciferase reporter assay, Western blot; GFP reporter assay, Luciferase reporter assay, Western blot (site CUGUUAGGGAAUUUUACUUGA); Luciferase reporter assay, Western blot (site CUGUUAGGGAAUUUUACUUGAA, UUACAUGUCUGAAGUUACUUGAA); Luciferase reporter assay (site UAACUGUUAGGGAAUUUUACUUGAA); qRT-PCR, Luciferase reporter assay, Western blot; Immunohistochemistry, Luciferase reporter assay, qRT-PCR, Western blot (site ACACCAUGAAAAUAAACUUGAAU, ACUGUUAGGGAAUUUUACUUGAA); Western blot, Luciferase reporter assay, GFP reporter assay, Other, qRT-PCR; PMID 19487573, 20216554, 20080666, 22885155, 24140063, 25361012, 28242043, 32574667, 32384264, 17563749
- PTGS2 (prostaglandin-endoperoxide synthase 2): Luciferase reporter assay, qRT-PCR, Western blot (site GUUUUGACGUCUUUUUACUUGAA, GUUUUGACGUCUUUUUGAUUAAA); Luciferase reporter assay, qRT-PCR, Western blot (site UACUUGAA); Luciferase reporter assay, Western blotting, qRT-PCR (site  uugacGUCUU--UUUACUUGAa); PMID 26959737, 27900011, 35783137
- PTPN13 (protein tyrosine phosphatase non-receptor type 13): Luciferase reporter assay, qRT-PCR, Western blot (site AUACUUG); PMID 27285768
- RB1 (RB transcriptional corepressor 1): GFP reporter assay, Luciferase reporter assay, Western blot (site CUAUUUCUGGGU); Luciferase reporter assay, Microarray, qRT-PCR, Western blot (site UCUAGUACUUGAAAAAG, UCUAGUAC-----AAAG); PMID 20080666, 23108995
- RCBTB1 (RCC1 and BTB domain containing protein 1): Luciferase reporter assay, Western blot, qRT-PCR (site UACUUGAA); PMID 23689287
- SERBP1 (SERPINE1 mRNA binding protein 1): Immunoprecipitaion, Luciferase reporter assay, Western blot; Immunohistochemistry, Luciferase reporter assay, pSILAC, Western blot (site UACUUGAA); Immunoprecipitaion, Luciferase reporter assay, Western blot, Other; PMID 17637574, 27449037, 19011087, 18713946
- SHC4 (SHC adaptor protein 4): Luciferase reporter assay, Microarray; PMID 32494663
- SMAD1 (SMAD family member 1): Western blot; Luciferase reporter assay; Luciferase reporter assay, Western blot, Reporter assay; Immunoblot, Immunohistochemistry, Immunoprecipitaion, In situ hybridization, Luciferase reporter assay, qRT-PCR (site TACTTGAA, TAGAGCAA); PMID 20857419, 14697198, 18197755, 23028144, 24047927, 26548531
- SMAD4 (SMAD family member 4): Western blot; Luciferase reporter assay; Western blot, Luciferase reporter assay, Other; PMID 20857419, 23028144, 20660482
- SNHG6 (small nucleolar RNA host gene 6): Luciferase reporter assay, Western blotting, qRT-PCR (site AAAATGAGCATTTTACTTGAT); PMID 31516391
- ST3GAL6 (ST3 beta-galactoside alpha-2,3-sialyltransferase 6): Immunohistochemistry, Luciferase reporter assay, qRT-PCR, Western blot; PMID 27906498
- ST8SIA4 (ST8 alpha-N-acetyl-neuraminide alpha-2,8-sialyltransferase 4): Immunofluorescence, Luciferase reporter assay, qRT-PCR, Western blot; PMID 28032858
- STRADB (STE20 related adaptor beta): Western blot, Other, PAR-CLIP; PMID 20525681
- TDG (thymine DNA glycosylase): Luciferase reporter assay; PMID 24114270
- TET2 (tet methylcytosine dioxygenase 2): Luciferase reporter assay; PMID 24114270
- TGFBR1 (transforming growth factor beta receptor 1): ELISA, Immunoprecipitaion (IP), Luciferase reporter assay, Western blotting; PMID 33857357
- TGFBR2 (transforming growth factor beta receptor 2): Other, luciferasereporterassay, westernblotting; Other, luciferasereporterassay, westernblotting (site uuacuuuuucauuacACUUGAc); PMID 16461460, 33857357
- TRPC6 (transient receptor potential cation channel subfamily C member 6): Luciferase reporter assay; PMID 25801675
- TUT4 (terminal uridylyl transferase 4): Immunohistochemistry, Luciferase reporter assay, qRT-PCR, Western blot; PMID 24056962
- UBE3A (ubiquitin protein ligase E3A): ELISA, Immunoprecipitaion (IP), Luciferase reporter assay, Western blotting (site ugauuugcuuuugaaACUUGAa); PMID 33857357
- ULK1 (unc-51 like autophagy activating kinase 1): Luciferase reporter assay, Western blotting, qRT-PCR (site GCCUGAAUAUUGAA); PMID 31516391
- ULK2 (unc-51 like autophagy activating kinase 2): Luciferase reporter assay, Western blotting, qRT-PCR; PMID 33551645
- USP35 (ubiquitin specific peptidase 35): Luciferase reporter assay, Immunoprecipitaion (IP), Immunohistochemistry (IHC), Immunofluorescence, qRT-PCR; PMID 34131114
- WEE1 (WEE1 G2 checkpoint kinase): Luciferase reporter assay, Western blot; PMID 24336073

Tested and not found to be a functional target (1):
- LIF (LIF interleukin 6 family cytokine): ELISA; PMID 19011087

Weak evidence from CLASH, PMID 23622248 (146):
ABCB7, ABCB9, ACTL8, ACTN4, ADM, AGO1, AHR, AHRR, ALG10B, ANO3, ARCN1, ARHGEF1, ARMH4, ASCC2, ATP1A1, ATP5F1A, ATP7B, AURKAIP1, BBX, BTBD3, BTBD9, C6orf47, CA2, CAMKV, CCDC43,
CCNP, CEPT1, CFLAR, CLIC4, CNBP, COASY, COPB1, CTBP1, CTC1, CTR9, DCAF7, DDB1, DHX15, DNMT1, DST, EEF1B2, ELOVL6, EPG5, FAM20B, FASN, FER, FOXO3, GGA2, GIT2, GLG1,
GPALPP1, H2AC18, H4C11, H4C16, H4C5, HNRNPU, HOXC8, HSPA8, KAT14, KCTD5, KDM5C, LINC02693, LINS1, LRP6, LSM14A, LYST, MCM3AP, MFHAS1, MRPL51, MSH6, MSL3, MT-CO1, MT-CO3, MTRF1, MTRF1L,
MYH10, MYO10, NABP1, NKX2-5, NUAK1, NUP205, OGT, OLA1, PCYT1A, PIGT, PIKFYVE, PNMA2, PPIA, PPP1CC, PSMA3, PTTG1, RAB18, RASA1, RBM39, RCC1L, RETREG2, RHOBTB1, RND2, RPL13, RPL13A,
RPS24, RPS26, RPS27A, RRM2, SARS1, SCRN1, SDCBP, SEC31A, SET, SETD2, SFMBT1, SHC2, SLC25A30, SLC25A5, SLC35A4, SLC35B4, SLC71A1, SPTBN1, TBC1D16, TCP1, TFAM, TKT, TMCC3, TP53INP1, TPGS2,
TRAP1, TTN, TUBG1, TUT1, TXLNG, TXNDC11, TXNL1, TYW1, UBA2, UBE2A, UBR4, UBTF, USB1, USP7, WWP2, YWHAE, ZNF207, ZNF233, ZNF506, ZNF703, ZNF814

Weak evidence from ChIP-seq, Immunoblot, Immunofluorescence, , PMID 23096114 (1):
E2F7

Weak evidence from HITS-CLIP, PMID 19536157 (5):
POLR2E PRKX DIP2A CSNK1A1 PDE4DIP

Weak evidence from HITS-CLIP, PMID 22473208 (70):
- ABHD2 (abhydrolase domain containing 2, acylglycerol lipase)
- ACSL3 (acyl-CoA synthetase long chain family member 3)
- ANKRD52 (ankyrin repeat domain 52)
- AP1S3 (adaptor related protein complex 1 subunit sigma 3)
- ARPP19 (cAMP regulated phosphoprotein 19)
- BCL7B (BAF chromatin remodeling complex subunit BCL7B)
- BID (BH3 interacting domain death agonist)
- CDC50A (cell division cycle 50 P4-ATPase accessory subunit A)
- CHAC1 (ChaC glutathione specific gamma-glutamylcyclotransferase 1)
- CHAF1A (chromatin assembly factor 1 subunit A)
- COX5A (cytochrome c oxidase subunit 5A)
- CPSF2 (cleavage and polyadenylation specific factor 2)
- DCAF10 (DDB1 and CUL4 associated factor 10)
- DCTN4 (dynactin subunit 4)
- DNMBP (dynamin binding protein)
- DYRK1A (dual specificity tyrosine phosphorylation regulated kinase 1A)
- EHD1 (EH domain containing 1)
- EIF4G2 (eukaryotic translation initiation factor 4 gamma 2)
- EIF5 (eukaryotic translation initiation factor 5)
- ELAVL2 (ELAV like RNA binding protein 2)
- EP400 (E1A binding protein p400)
- FBXO11 (F-box protein 11)
- HAUS8 (HAUS augmin like complex subunit 8)
- HECTD3 (HECT domain E3 ubiquitin protein ligase 3)
- HNRNPA0 (heterogeneous nuclear ribonucleoprotein A0)
- HSPA13 (heat shock protein family A (Hsp70) member 13)
- IRF4 (interferon regulatory factor 4)
- KLHDC10 (kelch domain containing 10)
- KLHL42 (kelch like family member 42)
- KPNA6 (karyopherin subunit alpha 6)
- MAN2A1 (mannosidase alpha class 2A member 1)
- MAT2A (methionine adenosyltransferase 2A)
- METAP2 (methionyl aminopeptidase 2)
- NUCKS1 (nuclear casein kinase and cyclin dependent kinase substrate 1)
- NUDT19 (nudix hydrolase 19)
- NUFIP2 (nuclear FMR1 interacting protein 2)
- OTUD1 (OTU deubiquitinase 1)
- PDE4B (phosphodiesterase 4B)
- PHAF1 (phagophore assembly factor 1)
- PIK3R4 (phosphoinositide-3-kinase regulatory subunit 4)
- PIM1 (Pim-1 proto-oncogene, serine/threonine kinase)
- PNRC1 (proline rich nuclear receptor coactivator 1)
- POLR3G (RNA polymerase III subunit G)
- PPP4R3A (protein phosphatase 4 regulatory subunit 3A)
- PRKAA1 (protein kinase AMP-activated catalytic subunit alpha 1)
- RASGRP3 (RAS guanyl releasing protein 3)
- RCOR1 (REST corepressor 1)
- REEP4 (receptor accessory protein 4)
- RLF (RLF zinc finger)
- RTF1 (RTF1 homolog, Paf1/RNA polymerase II complex component)
- SACS (sacsin molecular chaperone)
- SASS6 (SAS-6 centriolar assembly protein)
- SFXN1 (sideroflexin 1)
- SLC38A2 (solute carrier family 38 member 2)
- SLC7A1 (solute carrier family 7 member 1)
- SSH2 (slingshot protein phosphatase 2)
- SSX2IP (SSX family member 2 interacting protein)
- TET3 (tet methylcytosine dioxygenase 3)
- TMCC1 (transmembrane and coiled-coil domain family 1)
- TNRC6A (trinucleotide repeat containing adaptor 6A)
- TNRC6B (trinucleotide repeat containing adaptor 6B)
- TOB1 (transducer of ERBB2, 1)
- TTK (TTK protein kinase)
- UBN2 (ubinuclein 2)
- USP3 (ubiquitin specific peptidase 3)
- WNT5A (Wnt family member 5A)
- ZDHHC18 (zDHHC palmitoyltransferase 18)
- ZNF254 (zinc finger protein 254)
- ZNF680 (zinc finger protein 680)
- ZSWIM6 (zinc finger SWIM-type containing 6)

Weak evidence from HITS-CLIP, PMID 23313552 (6):
- PLAC8 (placenta associated 8)
- ACBD5 (acyl-CoA binding domain containing 5)
- MTMR12 (myotubularin related protein 12)
- UBE2H (ubiquitin conjugating enzyme E2 H)
- CEMIP2 (cell migration inducing hyaluronidase 2)
- HYCC2 (hyccin PI4KA lipid kinase complex subunit 2)

Weak evidence from HITS-CLIP, PMID 23824327 (58):
ADM2, AGTPBP1, AKIRIN1, ALDH6A1, AQR, ARHGEF39, ASXL3, BMPR1A, C1orf50, CDK9, DCP1A, DNAAF10, EFCAB14, FAM177A1, FAXC, FKTN, FMC1-LUC7L2, FPR1, GLTP, HPSE, HSPD1, KDELR1, LRRC27, LUC7L2, MCM8,
MICA, MTA3, MYOZ3, NUS1, NWD1, OCIAD2, ORC6, PDE12, PDE4C, PHAX, PNPLA3, RBM48, RGS17, RHCG, RNF11, RNF216, RPL37, SEPTIN14, SLC31A1, SLC35B3, SLFN13, SSBP2, SSR1, SSR3, TIMM29,
TIPE1, TTLL12, TUBGCP5, UGGT1, ZKSCAN1, ZNF347, ZNF566, ZNF860

Weak evidence from HITS-CLIP, PMID 27418678 (3):
- EP300 (EP300 lysine acetyltransferase)
- TNFSF10 (TNF superfamily member 10)
- ZNF134 (zinc finger protein 134)

Weak evidence from HITS-CLIP, PMID 28735896 (1):
- PCK1 (phosphoenolpyruvate carboxykinase 1)

Weak evidence from PAR-CLIP, HITS-CLIP, PMID 21572407 (1):
UBR3

Weak evidence from PAR-CLIP, PMID 20371350 (13):
ARF1 CDV3 TBC1D13 ATP2B1 TSHZ1 NSA2 WNK1 CSTF2 SMIM9 BMAL2 BMP2K SDE2 TMEM254

Weak evidence from PAR-CLIP, PMID 21572407 (18):
- ALG1 (ALG1 chitobiosyldiphosphodolichol beta-mannosyltransferase)
- DDX3X (DEAD-box helicase 3 X-linked)
- EPB41L3 (erythrocyte membrane protein band 4.1 like 3)
- FAABTP (fatty acid amide binding transmembrane protein)
- KIAA0408 (KIAA0408)
- MTCL3 (MTCL family member 3)
- PDCD10 (programmed cell death 10)
- PPP1R15B (protein phosphatase 1 regulatory subunit 15B)
- RHOQ (ras homolog family member Q)
- SFPQ (splicing factor proline and glutamine rich)
- SLC25A36 (solute carrier family 25 member 36)
- SLC5A3 (solute carrier family 5 member 3)
- TSC22D2 (TSC22 domain family member 2)
- TUB (TUB bipartite transcription factor)
- VANGL2 (VANGL planar cell polarity protein 2)
- ZBTB24 (zinc finger and BTB domain containing 24)
- ZNF410 (zinc finger protein 410)
- ZNF608 (zinc finger protein 608)

Weak evidence from PAR-CLIP, PMID 22012620 (8):
MAP1B LRRTM4 PPP2R5D B3GALT5 MAD2L1 GALNT3 ZNF451 KMT5A

Weak evidence from PAR-CLIP, PMID 22100165 (3):
- MAPK6 (mitogen-activated protein kinase 6)
- ZNF772 (zinc finger protein 772)
- OTUD4 (OTU deubiquitinase 4)

Weak evidence from PAR-CLIP, PMID 23446348 (4):
BRCA1 DEPDC1 PMAIP1 ZBTB18

Weak evidence from PAR-CLIP, PMID 23592263 (21):
AGPAT5, BLOC1S2, CD55, CES2, CREBRF, CTNS, DDIT4, EDEM3, ETF1, GTF2A1, KLHL15, KPNA2, MDM2, PSAT1, SERP1, SLC26A2, TAF13, TMTC3, UQCR11, ZBTB45, ZNF426

Weak evidence from PAR-CLIP, PMID 24398324 (5):
CHEK2, CREBZF, FRAT2, RNF6, ZNF664

Weak evidence from PAR-CLIP, PMID 26701625 (3):
- ADGRG7 (adhesion G protein-coupled receptor G7)
- PHLDA1 (pleckstrin homology like domain family A member 1)
- NIP7 (nucleolar pre-rRNA processing protein NIP7)

Weak evidence from PAR-CLIP, PMID 27292025 (15):
- C3 (complement C3)
- CAPZA1 (capping actin protein of muscle Z-line subunit alpha 1)
- EID2B (EP300 interacting inhibitor of differentiation 2B)
- GRK2 (G protein-coupled receptor kinase 2)
- ITGA2 (integrin subunit alpha 2)
- KIF3A (kinesin family member 3A)
- METTL2B (methyltransferase 2B, tRNA N3-cytidine)
- MINDY1 (MINDY lysine 48 deubiquitinase 1)
- NUP42 (nucleoporin 42)
- RABGAP1L (RAB GTPase activating protein 1 like)
- RABL3 (RAB, member of RAS oncogene family like 3)
- RRP36 (ribosomal RNA processing 36)
- TMEM154 (transmembrane protein 154)
- TPMT (thiopurine S-methyltransferase)
- ZNF669 (zinc finger protein 669)

microRNA: hsa-miR-26a-5p
